MNXR145916: Phosphatidylcholine phosphatidohydrolase

Reaction: Lecithin + H2O = 1,2-diacyl-sn-glycerol 3-phosphate + H(+) + choline
Mass and charge balanced.
Compounds:
- Lecithin (MNXM1107699; seedM:cpd11624), C10H18NO8P*2, charge 0, SMILES [*]C(=O)OCC(COP(=O)([O-])OCC[N+](C)(C)C)OC([*])=O
- H2O (WATER; mnx:WATER), H2O, charge 0, SMILES [H]O[H]
- 1,2-diacyl-sn-glycerol 3-phosphate (MNXM1107828; seedM:cpd11422), C5H5O8P*2, charge -2, SMILES [*]C(=O)OCC(COP(=O)([O-])[O-])OC([*])=O
- H(+) (MNXM1; mnx:PROTON), H, charge 1, SMILES [H+]
- choline (MNXM90; chebi:15354), C5H14NO, charge 1, SMILES C[N+](C)(C)CCO
EC numbers: 3.1.4.4 (phospholipase D)

The same reaction in each source database:
- ModelSEED rxn05963 (Phosphatidylcholine phosphatidohydrolase; R01310): H2O + Lecithin = H+ + Choline + 1,2-diacyl-sn-glycerol 3-phosphate
